MNXR167288: reaction in the MetaNetX namespace

Reaction: AH2 (MNXM1105763) + NH4(+) (MNXM729302) + 3-methyl-2-oxobutanoate (MNXM732866) = A (MNXM35) + D-valine (MNXM8512) + H2O (WATER)
Not balanced or not checked.

The same reaction in each source database:
- Rhea 37219: D-valine + A + H2O = 3-methyl-2-oxobutanoate + AH2 + NH4(+)
